RHEA:33411: (S)-malyl N-acetyl-alpha-D-glucosaminide + H2O = (S)-malyl alpha-D-glucosaminide + acetate

Participants:
- (S)-malyl N-acetyl-alpha-D-glucosaminide [(S)-malyl N-acetyl-α-D-glucosaminide(2−)]: CHEBI:64870; formula C12H17NO10, charge -2; SMILES CC(=O)N[C@H]1[C@@H](O[C@@H](CC(=O)[O-])C(=O)[O-])O[C@H](CO)[C@@H](O)[C@@H]1O
- H2O [water]: CHEBI:15377; formula H2O, charge 0; SMILES O
- (S)-malyl alpha-D-glucosaminide [(S)-malyl α-D-glucosaminide(1−)]: CHEBI:64871; formula C10H16NO9, charge -1; SMILES [NH3+][C@H]1[C@@H](O[C@@H](CC(=O)[O-])C(=O)[O-])O[C@H](CO)[C@@H](O)[C@@H]1O
- acetate: CHEBI:30089; formula C2H3O2, charge -1; SMILES CC(=O)[O-]
Reaction SMILES (left to right): CC(=O)N[C@H]1[C@@H](O[C@@H](CC(=O)[O-])C(=O)[O-])O[C@H](CO)[C@@H](O)[C@@H]1O.[H]O[H]>>[NH3+][C@H]1[C@@H](O[C@@H](CC(=O)[O-])C(=O)[O-])O[C@H](CO)[C@@H](O)[C@@H]1O.CC(=O)[O-]
Status: approved, chemically balanced.
Cross-references: MetaCyc RXN8J2-2

Enzymes curated in Swiss-Prot (6 proteins, 3 organisms):
- Bacillus anthracis: bshB1, N-acetyl-alpha-D-glucosaminyl L-malate deacetylase 1 (Q81ST8; experimental; PMID:20308541, PMID:20799687, PMID:23758290); bshB2, Probable N-acetyl-alpha-D-glucosaminyl L-malate deacetylase 2 (Q81WT0; experimental; PMID:23758290)
- Bacillus cereus (strain ATCC 14579 / DSM 31 / CCUG 7414 / JCM 2152 / NBRC 15305 / NCIMB 9373 / NCTC 2599 / NRRL B-3711): bshB2, Probable N-acetyl-alpha-D-glucosaminyl L-malate deacetylase 2 (Q81AU5; experimental; PMID:23758290); bshB1, N-acetyl-alpha-D-glucosaminyl L-malate deacetylase 1 (Q81FP2; experimental; PMID:23758290)
- Bacillus subtilis (strain 168): bshB2, Probable N-acetyl-alpha-D-glucosaminyl L-malate deacetylase 2 (O31857; by similarity); bshB1, N-acetyl-alpha-D-glucosaminyl L-malate deacetylase 1 (P42981; by similarity)

Literature: PMID:20799687, PMID:23758290, PMID:20308541
